glycogen synthase kinase 3 beta
Class: enzyme
Family: GSK subfamily
Genes: human GSK3B; mouse Gsk3b; rat Gsk3b

Ligands:
- Approved drug: Li+ (inhibitor, inhibition; pIC50 2.6; human; Competive with Mg2+; PMID 11162580)
- 1-azakenpaullone (inhibitor, inhibition; pIC50 7.7; human; PMID 14698171)
- 7-hydroxystaurosporine (inhibitor, inhibition; pIC50 6.3; human; PMID 15486189)
- AZD1080 (inhibitor, inhibition; pKi 7.5; human; PMID 23410232)
- AZD2858 (inhibitor, inhibition, selective; pKi 8.3; human; PMID 22489897)
- BX-795 (inhibitor, inhibition; pIC50 6.2; human; PMID 15772071)
- BX-912 (inhibitor, inhibition; pIC50 5.1; human; PMID 15772071)
- CHIR-98014 (inhibitor, inhibition; pIC50 9.2; human; PMID 12606497)
- Cdk/Crk inhibitor (inhibitor, inhibition; pIC50 6.1; human; PMID 18077363)
- Cdk1/5 inhibitor (inhibitor, inhibition; pIC50 6.0; human; PMID 18077363)
- GNF4877 (inhibitor, inhibition; pIC50 7.8; human; PMID 26496802)
- GSK-3 inhibitor IX (inhibitor, inhibition; pIC50 8.3; pig; PMID 14761195, 14700633)
- GSK-3 inhibitor X (inhibitor, inhibition; pIC50 8.0; pig; PMID 14761195)
- GSK-3 inhibitor XIII (inhibitor, inhibition; pKi 7.7; human; PMID 19447622)
- GSK-3β inhibitor 3 [PMID: 25845281] (inhibitor, inhibition; pIC50 9.0; human; PMID 25845281)
- GSK-3beta inhibitor I (inhibitor, inhibition, selective; pIC50 5.8; human; PMID 23099099)
- GSK-3beta inhibitor II (inhibitor, inhibition; pIC50 6.4; human; PMID 12031334)
- GSK-3beta inhibitor VIII (inhibitor, inhibition; pKi 7.4; human; PMID 12928438)
- GSK-3beta inhibitor XI (inhibitor, inhibition; pKi 7.6; rabbit; PMID 15158785)
- GSK2646264 (inhibitor, inhibition; pIC50 5.3; human; PMID 30249354)
- IM-12 (inhibitor, inhibition; pIC50 7.3; human; PMID 20708937)
- LY2090314 (inhibitor, inhibition; pIC50 9.0; human; PMID 15267232)
- RGB-286638 (inhibitor, inhibition; pIC50 8.5; human; PMID 23807770)
- SB 216763 (inhibitor, inhibition; pIC50 8.1; human; PMID 11033082)
- SB-415286 (inhibitor, inhibition; pIC50 7.4; human; PMID 11033082)
- TWS119 (inhibitor, inhibition; pIC50 7.5; human; PMID 12794184)
- alsterpaullone (inhibitor, inhibition; pIC50 8.4; human; PMID 10998059)
- alsterpaullone 2-cyanoethyl (inhibitor, inhibition; pIC50 9.1; human; PMID 18077363)
- compound 2 [PMID: 22560567] (inhibitor, inhibition; pIC50 7.8; human; PMID 21295469)
- compound 2f [Jiang et al., 2018] (inhibitor, inhibition; pIC50 7.2; human; PMID 29541355)
- compound 4-3 [PMID: 34027661] (inhibitor, inhibition; pIC50 5.2; human; PMID 34027661)
- compound 4g [PMID: 2680437] (inhibitor, inhibition; pIC50 6.7; human; PMID 26804375)
- compound 5 [PMID: 19338355] (inhibitor, inhibition; pIC50 6.6; human; PMID 19338355)
- compound 52 [PMID: 9677190] (inhibitor, inhibition; pIC50 7.5; human; PMID 18077363)
- compound 5b [PMID: 24900464] (inhibitor, inhibition; pIC50 6.6; human; PMID 24900464)
- compound 89S [PMID: 19115845] (inhibitor, inhibition; pIC50 6.8; human; PMID 19115845)
- elraglusib (inhibitor, inhibition; pIC50 6.2; human; PMID 19338355)
- gomisin N (inhibitor, inhibition; pIC50 7.1; human; PMID 35390715)
- indirubin-3'-monoxime (inhibitor, inhibition; pIC50 7.7; human; PMID 11013232)
- isogranulatimide (inhibitor, inhibition; pIC50 6.3; human; PMID 18077363, 15486189)
- kenpaullone (inhibitor, inhibition; pIC50 7.6; human; PMID 11013232)
- laduviglusib (inhibitor, inhibition; pIC50 8.2; human; PMID 12606497)
- tideglusib (inhibitor, irreversible inhibition, selective; pKi 7.3; human; PMID 22102280)
- voruciclib (inhibitor, inhibition, non-selective; pIC50 7.2; human; PMID 26606677)